Sweet path to metabolic demise: fructose and lipid synthesis
The sweet path to metabolic demise: fructose and lipid synthesis. Mark A. Herman, et al. Trends Endocrinol Metab. ;27(10):719-730. PMC5035631, F1

After acute consumption, fructose is efficiently metabolized by ketohexokinase (KHK) into fructose 1-phosphatase. Fructose 1-phosphate has only one pathy: cleavage by aldolase B (AldoB) into dihydroxyacetone phosphate (DHAP) and glyceraldhyde. The latter is phosphorylated by dihydroxyacetone kinase-2 (DAK) to provide glyceraldhyde 3-phosphate. In contrast, glucose 6-phosphatae can be used for glycogen synthesis, glycolysis or enter the pentose phosphate pathway. The triose-phosphates formed from fructolysis (or glycolysis) can resynthesized into hexoses for glycogen synthesis or further metabolized into acetyl CoA, which can be oxidized or used for lipogenesis. Fructose metabolism augments glycogen synthesis from glucose via activating glucokinase (GCK). Additionally, glucose 6-phosphate (G6P) produced from either direct phosphorylation of glucose, or indirect resynthesis from triose phosphates can allosterically activate glycogen synthase (GYS2). Other abbreviations: PKLR: Pyruvate Kinase-Liver/Red Blood Cell; PC: pyruvate carboxylase; PDH: pyruvate dehydrogenase complex; ACACA: acetyl-CoA carboxylase alpha; FASN: fatty acid synthase; x-AT connotes various acetyl transferases (e.g MGAT, DGAT, etc.); F1P: Fructose 1-phosphate; PEP: phosphenolpyruvate; OAA: oxaloacetate; Ac-CoA: acetyl CoA;

Possible Homo sapiens genes, matched automatically to the figure's text: KHK, GCK, GYS2, ALDOB, PKLR, ACACA, FASN, MTTP
